Fur regulon
Oceanicaulis alexandrii HTCC2633, RegPrecise 3

Biological process: Iron homeostasis
Effector: Iron ion, (Fe2+)
Regulator family: FUR
Regulator locus tag: OA2633_10204
Regulog: Fur - Rhodobacterales
Regulator type: Transcription factor
Regulation mode: repressor
Size: 42 genes in 14 operons
Method: comparative genomics reconstruction; positions are relative to the first gene's start codon

Regulated operons:
- omp3. Site: AATGAGATTGATTATCGAA at -80 (score 4). Genes: omp3 (OA2633_05321): TonB-dependent siderophore receptor.
- piuB. Site: ATTGCAAATCATTCTTATA at -134 (score 4.4). Genes: piuB (OA2633_13875): Iron-uptake factor PiuB.
- bfr. Site: TCTGCAACTCAGTTTCAGT at -104 (score 4.8). Genes: bfr (OA2633_12420): Bacterioferritin.
- omp6-OA2633_04516-piuC2. Sites: TCTGCAATTCATTCTCATT at -81 (score 4.8); ATTGAGAATGACACGCATT at -52 (score 4.3). Genes: omp6 (OA2633_04511): TonB-dependent siderophore receptor; OA2633_04516: Hypothetical protein; piuC2 (OA2633_04521): putative iron-regulated membrane protein.
- hugA. Sites: AGTGCGAAAGATTCTCACT at -119 (score 4.5); ATTGAGAACTATTCGCAAT at -65 (score 4.5). Genes: hugA (OA2633_08249): TonB-dependent haemoglobin/transferrin/lactoferrin receptor.
- nuoA-nuoB-nuoC-OA2633_02896-nuoD-nuoE-nuoF-nuoG-nuoH-nuoI-nuoJ-nuoK-nuoL-nuoM-nuoN-birA-coaX-OA2633_02826-mceE-OA2633_02816. Site: TTTGAGAGGCATTCGCAAA at -221 (score 4.8). Genes: nuoA (OA2633_02911): NADH ubiquinone oxidoreductase chain A (EC 1.6.5.3); nuoB (OA2633_02906): NADH-ubiquinone oxidoreductase chain B (EC 1.6.5.3); nuoC (OA2633_02901): NADH-ubiquinone oxidoreductase chain C (EC 1.6.5.3); OA2633_02896: Hypothetical protein; nuoD (OA2633_02891): NADH-ubiquinone oxidoreductase chain D (EC 1.6.5.3); nuoE (OA2633_02886): NADH-ubiquinone oxidoreductase chain E (EC 1.6.5.3); nuoF (OA2633_02881): NADH-ubiquinone oxidoreductase chain F (EC 1.6.5.3); nuoG (OA2633_02876): NADH-ubiquinone oxidoreductase chain G (EC 1.6.5.3); nuoH (OA2633_02871): NADH-ubiquinone oxidoreductase chain H (EC 1.6.5.3); nuoI (OA2633_02866): NADH-ubiquinone oxidoreductase chain I (EC 1.6.5.3); nuoJ (OA2633_02861): NADH-ubiquinone oxidoreductase chain J (EC 1.6.5.3); nuoK (OA2633_02856): NADH-ubiquinone oxidoreductase chain K (EC 1.6.5.3); nuoL (OA2633_02851): NADH-ubiquinone oxidoreductase chain L (EC 1.6.5.3); nuoM (OA2633_02846): NADH-ubiquinone oxidoreductase chain M (EC 1.6.5.3); nuoN (OA2633_02841): NADH-ubiquinone oxidoreductase chain N (EC 1.6.5.3); birA (OA2633_02836): Biotin-protein ligase (EC 6.3.4.15); coaX (OA2633_02831): Pantothenate kinase type III, CoaX-like (EC 2.7.1.33); OA2633_02826: Metallo-beta-lactamase family protein, RNA-specific; mceE (OA2633_02821): Methylmalonyl-CoA epimerase (EC 5.1.99.1); OA2633_02816: Hypothetical protein.
- piuC. Site: ACTGCAAATCACTCGCAGG at -27 (score 4.7). Genes: piuC (OA2633_11590): Iron-uptake factor PiuC.
- hemA. Site: TTTGAGAAGCGTTGTCAAG at -143 (score 4.5). Genes: hemA (OA2633_01936): 5-aminolevulinate synthase (EC 2.3.1.37).
- omp1-COG3182. Site: ATTGATAATCACTCTCAAA at -47 (score 4.4). Genes: omp1 (OA2633_08069): TonB-dependent siderophore receptor; COG3182 (OA2633_08064): PepSY-associated TM helix domain protein.
- fbpA-fbpB-fbpC. Site: CTTGCGAGACGTTCTCAGA at -89 (score 4.4). Genes: fbpA (OA2633_15080): Ferric iron ABC transporter, iron-binding protein; fbpB (OA2633_15075): Ferric iron ABC transporter, permease protein; fbpC (OA2633_15070): Ferric iron ABC transporter, ATP-binding protein.
- OA2633_10854. Site: TTTGCGAATGGTTCGCATG at -30 (score 4.9). Genes: OA2633_10854: Hypothetical protein.
- sdhC-sdhD-sdhA-sdhB. Site: ACTGAGAACCGTTTGCAAA at -132 (score 4.9). Genes: sdhC (OA2633_09259): Succinate dehydrogenase cytochrome b-556 subunit; sdhD (OA2633_09264): Succinate dehydrogenase hydrophobic membrane anchor protein; sdhA (OA2633_09269): Succinate dehydrogenase flavoprotein subunit (EC 1.3.99.1); sdhB (OA2633_09274): Succinate dehydrogenase iron-sulfur protein (EC 1.3.99.1).
- OA2633_12920-omp7. Site: TATGAGAATGATCCGCATT at -7 (score 4.8). Genes: OA2633_12920: Hypothetical protein; omp7 (OA2633_12925): TonB-dependent siderophore receptor.
- bfd. Sites: GTTGACACTCATTCGCAAG at -109 (score 4.2); ATTGCGAATGATTTTCGGA at -77 (score 4.8). Genes: bfd (OA2633_12430): Bacterioferritin-associated ferredoxin.
